C1c-C5a:N1a+*-*+O5a:C1a+C5a-C1a+C5a
KEGG reaction class RC02429 (atom-type changes at the reaction centre, the different atoms and the matched atoms)

Substrate-product pairs
Cathinone / Pyruvophenone

Reactions
Pyruvophenone <=> Cathinone (R09089)

Pathways
Biosynthesis of various alkaloids (rn00996)
Metabolic pathways (rn01100)
Biosynthesis of secondary metabolites (rn01110)
